Signaling events mediated by VEGFR1 and VEGFR2 (part 2 of 4)
Source: NCI Pathway Interaction Database, through Pathway Commons. Organism: Homo sapiens.
The pairs below are inferred automatically from reactions and complexes. Any citations are for those, not for the pair itself.

Binary relations derived from the pathway's reactions:
KRAS changes the state of ABI1 [PMID 1652056, 7982920, 8052307, 9029085, 9307042, 9593664 and 38 more]; ABI2, WASF1 [PMID 1652056, 7982920, 8052307, 9029085, 9307042, 9593664 and 25 more]; ADAP1 [PMID 1652056, 7982920, 8052307, 9029085, 9307042, 9593664 and 24 more]; AKT1 [PMID 1652056, 7637810, 7982920, 8052307, 8524413, 8617294 and 63 more]; AKT2, AKT3 [PMID 1652056, 7982920, 8052307, 9029085, 9307042, 9512493 and 24 more]; APC, ARHGEF4 [PMID 1652056, 7982920, 8052307, 9029085, 9307042, 9593664 and 24 more]; ARAP3 [PMID 1652056, 7982920, 8052307, 9029085, 9307042, 9593664 and 24 more]; ARF6 [PMID 1652056, 7982920, 8052307, 9029085, 9307042, 9593664 and 27 more]; BRK1, CYFIP2, NCKAP1 [PMID 1652056, 7982920, 8052307, 9029085, 9307042, 9593664 and 35 more]; BTK, ITK [PMID 1652056, 7982920, 8052307, 9029085, 9307042, 9326591 and 24 more]; CYTH1 [PMID 1652056, 7982920, 8052307, 9029085, 9072969, 9307042 and 25 more]; CYTH2 [PMID 1652056, 7982920, 8052307, 9029085, 9072969, 9307042 and 27 more]; CYTH3 [PMID 1652056, 7982920, 8052307, 9029085, 9072969, 9307042 and 28 more]; DOK1 [PMID 1652056, 7982920, 8052307, 9029085, 9307042, 9593664 and 25 more]; EPS8, SOS1 [PMID 1652056, 7982920, 8052307, 9029085, 9307042, 9593664 and 29 more]; GAB1 [PMID 1652056, 7982920, 8052307, 9029085, 9307042, 9593664 and 28 more]; GSN [PMID 1652056, 7982920, 8052307, 8744948, 9029085, 9307042 and 24 more]; HRAS [PMID 1549362, 1652056, 2116237, 2121370, 2833817, 7637787 and 55 more]; MTOR [PMID 1652056, 7982920, 8052307, 9029085, 9307042, 9593664 and 28 more]; PDPK1 [PMID 1652056, 7982920, 8052307, 9029085, 9307042, 9593664 and 25 more]; PIK3CA [PMID 1652056, 7982920, 8052307, 9029085, 9307042, 9593664 and 23 more]; RAC1 [PMID 1652056, 7627555, 7982920, 8052307, 9029085, 9307042 and 67 more]; RAF1 [PMID 1386920, 1639773, 1708096, 1990291, 1996324, 7758431 and 45 more]; SGK1 [PMID 1652056, 7982920, 8052307, 9029085, 9307042, 9593664 and 25 more]; VAV2 [PMID 1652056, 7982920, 8052307, 9029085, 9307042, 9438848 and 25 more]; WASF2 [PMID 1652056, 7982920, 8052307, 9029085, 9307042, 9593664 and 34 more].
LAT changes the state of ABI1 [PMID 1652056, 7982920, 8052307, 9029085, 9307042, 9593664 and 38 more]; ABI2, WASF1 [PMID 1652056, 7982920, 8052307, 9029085, 9307042, 9593664 and 25 more]; ADAP1 [PMID 1652056, 7982920, 8052307, 9029085, 9307042, 9593664 and 24 more]; AKT1 [PMID 1652056, 7637810, 7982920, 8052307, 8524413, 8617294 and 63 more]; AKT2, AKT3 [PMID 1652056, 7982920, 8052307, 9029085, 9307042, 9512493 and 24 more]; APC, ARHGEF4 [PMID 1652056, 7982920, 8052307, 9029085, 9307042, 9593664 and 24 more]; ARAP3 [PMID 1652056, 7982920, 8052307, 9029085, 9307042, 9593664 and 24 more]; ARF6 [PMID 1652056, 7982920, 8052307, 9029085, 9307042, 9593664 and 27 more]; ARFGAP1 [PMID 1708307, 8125934, 8316840, 8903320, 9115251, 9388229 and 15 more]; BRK1, CYFIP2, NCKAP1 [PMID 1652056, 7982920, 8052307, 9029085, 9307042, 9593664 and 35 more]; BTK, ITK [PMID 1652056, 7518558, 7982920, 8052307, 8629002, 8630736 and 29 more]; CALM1, CALM2, CALM3 [PMID 1708307, 8125934, 8316840, 8903320, 9115251, 9398617 and 17 more]; CHN2 [PMID 1708307, 8125934, 8316840, 8903320, 9115251, 9398617 and 15 more]; CYTH1 [PMID 1652056, 7982920, 8052307, 9029085, 9072969, 9307042 and 25 more]; CYTH2 [PMID 1652056, 7982920, 8052307, 9029085, 9072969, 9307042 and 27 more]; CYTH3 [PMID 1652056, 7982920, 8052307, 9029085, 9072969, 9307042 and 28 more]; DOK1 [PMID 1652056, 7982920, 8052307, 9029085, 9307042, 9593664 and 25 more]; EPS8, SOS1 [PMID 1652056, 7982920, 8052307, 9029085, 9307042, 9593664 and 29 more]; GAB1 [PMID 1652056, 7982920, 8052307, 9029085, 9307042, 9593664 and 28 more]; GSN [PMID 1652056, 7982920, 8052307, 8744948, 9029085, 9307042 and 24 more]; HRAS [PMID 1371879, 1377053, 1379346, 1549362, 1569084, 1652056 and 202 more]; KRAS [PMID 1371879, 1377053, 1569084, 1708307, 1721591, 1898771 and 118 more]; MTOR [PMID 1652056, 7982920, 8052307, 9029085, 9307042, 9593664 and 27 more]; NFATC2 [PMID 1708307, 8125934, 8316840, 8903320, 9115251, 9398617 and 15 more]; NRAS [PMID 1371879, 1377053, 1379346, 1569084, 1708307, 1721591 and 126 more]; PDPK1 [PMID 1652056, 7982920, 8052307, 9029085, 9307042, 9593664 and 25 more]; PIK3CA [PMID 1652056, 7982920, 8052307, 9029085, 9307042, 9593664 and 23 more]; PRKCA [PMID 1708307, 7612269, 8034732, 8125934, 8316840, 8319594 and 29 more]; PRKCB [PMID 1708307, 7612269, 8034732, 8125934, 8316840, 8319594 and 23 more]; PRKCD [PMID 1708307, 7499357, 7612269, 7935392, 8034732, 8125934 and 37 more].
Each of LAT, LCP2 changes the state of PRKCE [PMID 1708307, 7612269, 7737351, 8034732, 8125934, 8316840 and 28 more]; PRKCG [PMID 1708307, 8125934, 8316840, 8319594, 8903320, 9115251 and 17 more]; PRKCH [PMID 1708307, 8125934, 8316840, 8319594, 8903320, 9115251 and 15 more]; PRKCQ [PMID 1708307, 3919143, 7612269, 8034732, 8125934, 8316840 and 30 more]; PRRT2 [PMID 1708307, 8125934, 8316840, 8903320, 9115251, 9398617 and 16 more]; RAC1 [PMID 1652056, 7627555, 7982920, 8052307, 8990121, 9029085 and 84 more]; RASGRP1 [PMID 1708307, 7612269, 8034732, 8125934, 8316840, 8903320 and 24 more]; RASGRP2 [PMID 1708307, 7612269, 8034732, 8125934, 8316840, 8903320 and 24 more]; RRAS [PMID 1708307, 8125934, 8316840, 8903320, 9115251, 9228027 and 23 more]; SGK1 [PMID 1652056, 7982920, 8052307, 9029085, 9307042, 9593664 and 25 more]; TRPC3 [PMID 1708307, 7612269, 8034732, 8125934, 8316840, 8903320 and 22 more]; VAV2 [PMID 1652056, 7982920, 8052307, 9029085, 9307042, 9438848 and 25 more]; WASF2 [PMID 1652056, 7982920, 8052307, 9029085, 9307042, 9593664 and 34 more].
LCK changes the state of ABI1 [PMID 1374684, 1381348, 1652056, 2466336, 2833705, 7543144 and 163 more]; ABI2, WASF1 [PMID 1374684, 1381348, 1652056, 2466336, 2833705, 7543144 and 151 more]; ADAP1 [PMID 1652056, 7982920, 8052307, 9029085, 9307042, 9593664 and 24 more]; AKT1 [PMID 1374684, 1381348, 1652056, 2466336, 2833705, 7543144 and 186 more]; AKT2 [PMID 1374684, 1381348, 1652056, 2466336, 2833705, 7543144 and 152 more]; AKT3 [PMID 1374684, 1381348, 1652056, 2466336, 2833705, 7543144 and 147 more]; APC, ARHGEF4 [PMID 1652056, 7982920, 8052307, 9029085, 9307042, 9593664 and 24 more]; ARAP3 [PMID 1652056, 7982920, 8052307, 9029085, 9307042, 9593664 and 24 more]; ARF6 [PMID 1652056, 7982920, 8052307, 9029085, 9307042, 9593664 and 27 more]; ARFGAP1 [PMID 1708307, 8125934, 8316840, 8903320, 9115251, 9388229 and 14 more]; BRK1, CYFIP2, NCKAP1, WASF2 [PMID 1374684, 1381348, 1652056, 2466336, 2833705, 7543144 and 159 more]; BTK [PMID 1374684, 1381348, 1652056, 1708307, 2466336, 2833705 and 166 more]; CALM1, CALM2, CALM3 [PMID 1708307, 1883394, 8125934, 8316840, 8903320, 9115251 and 31 more]; CHN2 [PMID 1708307, 8125934, 8316840, 8903320, 9115251, 9398617 and 17 more]; CYTH1 [PMID 1652056, 7982920, 8052307, 9029085, 9072969, 9307042 and 25 more]; CYTH2 [PMID 1652056, 7982920, 8052307, 9029085, 9072969, 9307042 and 27 more]; CYTH3 [PMID 1652056, 7982920, 8052307, 9029085, 9072969, 9307042 and 28 more]; DOK1 [PMID 1652056, 7982920, 8052307, 9029085, 9307042, 9593664 and 26 more]; EPS8 [PMID 1652056, 7982920, 8052307, 9029085, 9307042, 9593664 and 29 more]; GAB1 [PMID 1374684, 1381348, 1652056, 2466336, 2833705, 7543144 and 147 more]; GSN [PMID 1652056, 7982920, 8052307, 8744948, 9029085, 9307042 and 24 more]; HRAS [PMID 1379346, 1460037, 1532814, 1549362, 1652056, 1708307 and 110 more]; ITK [PMID 1374684, 1381348, 1652056, 2466336, 2833705, 7524075 and 162 more]; KRAS [PMID 1460037, 1532814, 1708307, 8125934, 8316840, 8903320 and 21 more]; MAPK1 [PMID 1330321, 1883394, 7499846, 7898932, 7992057, 8125934 and 85 more]; MAPK3 [PMID 1330321, 1883394, 7898932, 7992057, 8125934, 8223433 and 84 more]; MTOR [PMID 1652056, 7982920, 8052307, 9029085, 9307042, 9593664 and 27 more]; NFATC2 [PMID 1708307, 1883394, 8125934, 8316840, 8903320, 9115251 and 32 more]; NRAS [PMID 1379346, 1460037, 1532814, 1708307, 8125934, 8316840 and 29 more]; PDPK1 [PMID 1374684, 1381348, 1652056, 2466336, 2833705, 7543144 and 146 more].
LCK changes the state of PIK3CA [PMID 1652056, 7544353, 7629060, 7982920, 8034624, 8034711 and 38 more]; PIK3R1 [PMID 7629060, 8034624, 8397196, 9403696, 10428027, 12393431 and 3 more]; PRKCA [PMID 1708307, 1883394, 8125934, 8316840, 8319594, 8486706 and 37 more]; PRKCB [PMID 1708307, 1883394, 7737351, 8125934, 8316840, 8319594 and 34 more]; PRKCD [PMID 1708307, 1883394, 7935392, 8125934, 8316840, 8319594 and 38 more]; PRKCE [PMID 1708307, 7737351, 8125934, 8316840, 8319594, 8486706 and 20 more]; PRKCG [PMID 1708307, 1883394, 8125934, 8316840, 8319594, 8903320 and 31 more]; PRKCH [PMID 1708307, 8125934, 8316840, 8319594, 8903320, 9115251 and 14 more]; PRKCQ [PMID 1708307, 3919143, 8125934, 8316840, 8319594, 8903320 and 24 more]; PRRT2 [PMID 1708307, 1883394, 8125934, 8316840, 8903320, 9115251 and 30 more]; RAC1 [PMID 1374684, 1381348, 1652056, 2466336, 2833705, 7543144 and 207 more]; RASGRP1 [PMID 1708307, 8125934, 8316840, 8903320, 9115251, 9398617 and 15 more]; RASGRP2 [PMID 1708307, 1883394, 8125934, 8316840, 8903320, 9115251 and 30 more]; RHOA [PMID 1374684, 1381348, 2466336, 2833705, 7543144, 7624799 and 141 more]; RRAS [PMID 1708307, 7997267, 8125934, 8316840, 8903320, 9032297 and 26 more]; SGK1 [PMID 1652056, 7982920, 8052307, 9029085, 9307042, 9593664 and 25 more]; SOS1 [PMID 1374684, 1381348, 1652056, 1708307, 2466336, 2833705 and 177 more]; TRPC3 [PMID 1708307, 8125934, 8316840, 8903320, 9115251, 9398617 and 14 more]; VAV2 [PMID 1374684, 1381348, 1652056, 1708307, 2466336, 2833705 and 163 more].
LCP2 changes the state of ABI1 [PMID 1652056, 7982920, 8052307, 9029085, 9307042, 9593664 and 38 more]; ABI2, WASF1 [PMID 1652056, 7982920, 8052307, 9029085, 9307042, 9593664 and 25 more]; ADAP1 [PMID 1652056, 7982920, 8052307, 9029085, 9307042, 9593664 and 24 more]; AKT1 [PMID 1652056, 7637810, 7982920, 8052307, 8524413, 8617294 and 63 more]; AKT2, AKT3 [PMID 1652056, 7982920, 8052307, 9029085, 9307042, 9512493 and 24 more]; APC, ARHGEF4 [PMID 1652056, 7982920, 8052307, 9029085, 9307042, 9593664 and 24 more]; ARAP3 [PMID 1652056, 7982920, 8052307, 9029085, 9307042, 9593664 and 24 more]; ARF6 [PMID 1652056, 7982920, 8052307, 9029085, 9307042, 9593664 and 27 more]; ARFGAP1 [PMID 1708307, 8125934, 8316840, 8903320, 9115251, 9388229 and 15 more]; BRK1, CYFIP2, NCKAP1 [PMID 1652056, 7982920, 8052307, 9029085, 9307042, 9593664 and 35 more]; BTK, ITK [PMID 1652056, 7518558, 7982920, 8052307, 8629002, 8630736 and 29 more]; CALM1, CALM2, CALM3 [PMID 1708307, 8125934, 8316840, 8903320, 9115251, 9398617 and 17 more]; CHN2 [PMID 1708307, 8125934, 8316840, 8903320, 9115251, 9398617 and 15 more]; CYTH1 [PMID 1652056, 7982920, 8052307, 9029085, 9072969, 9307042 and 25 more]; CYTH2 [PMID 1652056, 7982920, 8052307, 9029085, 9072969, 9307042 and 27 more]; CYTH3 [PMID 1652056, 7982920, 8052307, 9029085, 9072969, 9307042 and 28 more]; DOK1 [PMID 1652056, 7982920, 8052307, 9029085, 9307042, 9593664 and 25 more]; EPS8, SOS1 [PMID 1652056, 7982920, 8052307, 9029085, 9307042, 9593664 and 29 more]; GAB1 [PMID 1652056, 7982920, 8052307, 9029085, 9307042, 9593664 and 28 more]; GSN [PMID 1652056, 7982920, 8052307, 8744948, 9029085, 9307042 and 24 more]; HRAS [PMID 1379346, 1549362, 1652056, 1708307, 2116237, 2121370 and 106 more]; KRAS [PMID 1708307, 8125934, 8316840, 8903320, 9115251, 9398617 and 17 more]; MTOR [PMID 1652056, 7982920, 8052307, 9029085, 9307042, 9593664 and 27 more]; NFATC2 [PMID 1708307, 8125934, 8316840, 8903320, 9115251, 9398617 and 15 more]; NRAS [PMID 1379346, 1708307, 8125934, 8316840, 8903320, 9115251 and 25 more]; PDPK1 [PMID 1652056, 7982920, 8052307, 9029085, 9307042, 9593664 and 25 more]; PIK3CA [PMID 1652056, 7982920, 8052307, 9029085, 9307042, 9593664 and 23 more]; PRKCA [PMID 1708307, 7612269, 8034732, 8125934, 8316840, 8319594 and 29 more]; PRKCB [PMID 1708307, 7612269, 8034732, 8125934, 8316840, 8319594 and 23 more]; PRKCD [PMID 1708307, 7499357, 7612269, 7935392, 8034732, 8125934 and 37 more].
LYN changes the state of ARFGAP1 [PMID 1319997, 1708307, 2558572, 3144974, 8125934, 8316840 and 21 more]; CALM1, CALM2, CALM3 [PMID 1319997, 1708307, 2558572, 3144974, 8125934, 8316840 and 23 more]; CHN2 [PMID 1319997, 1708307, 2558572, 3144974, 8125934, 8316840 and 21 more]; HRAS [PMID 1319997, 1371879, 1377053, 1379346, 1569084, 1708307 and 150 more]; KRAS [PMID 1319997, 1371879, 1377053, 1569084, 1708307, 1721591 and 130 more]; NFATC2 [PMID 1319997, 1708307, 2558572, 3144974, 8125934, 8316840 and 21 more]; NRAS [PMID 1319997, 1371879, 1377053, 1379346, 1569084, 1708307 and 134 more]; PRKCA [PMID 1319997, 1334462, 1708307, 2196173, 2558572, 3144974 and 38 more]; PRKCB [PMID 1319997, 1334462, 1708307, 2196173, 2558572, 3144974 and 32 more]; PRKCD [PMID 1319997, 1334462, 1708307, 2196173, 2558572, 3144974 and 47 more]; PRKCE [PMID 1319997, 1334462, 1708307, 2196173, 2558572, 3144974 and 37 more]; PRKCG [PMID 1319997, 1708307, 2558572, 3144974, 8125934, 8316840 and 23 more]; PRKCH [PMID 1319997, 1708307, 2558572, 3144974, 8125934, 8316840 and 21 more]; PRKCQ [PMID 1319997, 1334462, 1708307, 2196173, 2558572, 3144974 and 39 more]; PRRT2 [PMID 1319997, 1708307, 2558572, 3144974, 8125934, 8316840 and 22 more]; RASGRP1 [PMID 1319997, 1334462, 1708307, 2196173, 2558572, 3144974 and 33 more]; RASGRP2 [PMID 1319997, 1334462, 1708307, 2196173, 2558572, 3144974 and 33 more]; RRAS [PMID 1319997, 1708307, 2558572, 3144974, 8125934, 8316840 and 29 more]; TRPC3 [PMID 1319997, 1334462, 1708307, 2196173, 2558572, 3144974 and 31 more].
MAP2K1 changes the state of MAPK1 [PMID 1330321, 1381507, 3287375, 7559390, 7651428, 7898932 and 983 more]; MAPK3 [PMID 1330321, 1381507, 1835084, 3287375, 7535768, 7559390 and 1109 more].
MAP2K2 changes the state of MAPK1 [PMID 1330321, 1381507, 3287375, 7559390, 7651428, 7898932 and 154 more]; MAPK3 [PMID 1330321, 1381507, 1835084, 3287375, 7535768, 7559390 and 1099 more].
MAP2K3 changes the state of CTNNA1, CTNNB1 [PMID 20705246]; MAPK14 [PMID 7535770, 7592586, 7693711, 7839144, 7914033, 7997261 and 397 more].
MAP2K6 changes the state of MAPK14 [PMID 7535770, 7592586, 7693711, 7839144, 7914033, 7997261 and 403 more].
MAPK11 changes the state of MAPKAPK2 [PMID 8622688, 8626550, 8774846, 8846784, 9169478, 9393975 and 9 more].
MYOF changes the state of KDR, VEGFA [PMID 12649282, 17702744].
NCK1 changes the state of CDC42 [PMID 8805223, 8990121, 11817894, 12874226, 14724572, 15005707 and 6 more].
Each of NCK2, PAK2 changes the state of CDC42 [PMID 11817894, 14724572, 15005707, 15788770, 15897874, 16517730 and 3 more].
NRAS changes the state of ABI1 [PMID 1652056, 7982920, 8052307, 9029085, 9307042, 9593664 and 38 more]; ABI2, WASF1 [PMID 1652056, 7982920, 8052307, 9029085, 9307042, 9593664 and 25 more]; ADAP1 [PMID 1652056, 7982920, 8052307, 9029085, 9307042, 9593664 and 24 more]; AKT1 [PMID 1652056, 7637810, 7982920, 8052307, 8524413, 8617294 and 63 more]; AKT2, AKT3 [PMID 1652056, 7982920, 8052307, 9029085, 9307042, 9512493 and 24 more]; APC, ARHGEF4 [PMID 1652056, 7982920, 8052307, 9029085, 9307042, 9593664 and 24 more]; ARAP3 [PMID 1652056, 7982920, 8052307, 9029085, 9307042, 9593664 and 24 more]; ARF6 [PMID 1652056, 7982920, 8052307, 9029085, 9307042, 9593664 and 27 more]; BRK1, CYFIP2, NCKAP1 [PMID 1652056, 7982920, 8052307, 9029085, 9307042, 9593664 and 35 more]; BTK, ITK [PMID 1652056, 7982920, 8052307, 9029085, 9307042, 9326591 and 24 more]; CYTH1 [PMID 1652056, 7982920, 8052307, 9029085, 9072969, 9307042 and 25 more]; CYTH2 [PMID 1652056, 7982920, 8052307, 9029085, 9072969, 9307042 and 27 more]; CYTH3 [PMID 1652056, 7982920, 8052307, 9029085, 9072969, 9307042 and 28 more]; DOK1 [PMID 1652056, 7982920, 8052307, 9029085, 9307042, 9593664 and 25 more]; EPS8, SOS1 [PMID 1652056, 7982920, 8052307, 9029085, 9307042, 9593664 and 29 more]; GAB1 [PMID 1652056, 7982920, 8052307, 9029085, 9307042, 9593664 and 28 more]; GSN [PMID 1652056, 7982920, 8052307, 8744948, 9029085, 9307042 and 24 more]; HRAS [PMID 1549362, 1652056, 2116237, 2121370, 2833817, 7637787 and 55 more]; MTOR [PMID 1652056, 7982920, 8052307, 9029085, 9307042, 9593664 and 27 more]; PDPK1 [PMID 1652056, 7982920, 8052307, 9029085, 9307042, 9593664 and 25 more]; PIK3CA [PMID 1652056, 7982920, 8052307, 9029085, 9307042, 9593664 and 23 more]; RAC1 [PMID 1652056, 7627555, 7982920, 8052307, 9029085, 9307042 and 67 more]; RAF1 [PMID 1386920, 1639773, 1708096, 1990291, 1996324, 7758431 and 45 more]; SGK1 [PMID 1652056, 7982920, 8052307, 9029085, 9307042, 9593664 and 25 more]; VAV2 [PMID 1652056, 7982920, 8052307, 9029085, 9307042, 9438848 and 25 more]; WASF2 [PMID 1652056, 7982920, 8052307, 9029085, 9307042, 9593664 and 34 more].
PDGFB changes the state of ABI1 [PMID 1374684, 1381348, 1652056, 2466336, 2833705, 7543144 and 163 more]; ABI2, WASF1 [PMID 1374684, 1381348, 1652056, 2466336, 2833705, 7543144 and 151 more]; ADAP1 [PMID 1652056, 7982920, 8052307, 9029085, 9307042, 9593664 and 24 more]; AKT1 [PMID 1374684, 1381348, 1652056, 2466336, 2833705, 7543144 and 185 more]; AKT2 [PMID 1374684, 1381348, 1652056, 2466336, 2833705, 7543144 and 149 more]; AKT3 [PMID 1374684, 1381348, 1652056, 2466336, 2833705, 7543144 and 144 more]; APC, ARHGEF4 [PMID 1652056, 7982920, 8052307, 9029085, 9307042, 9593664 and 24 more]; ARAP3 [PMID 1652056, 7982920, 8052307, 9029085, 9307042, 9593664 and 24 more]; ARF6 [PMID 1652056, 7982920, 8052307, 9029085, 9307042, 9593664 and 27 more]; ARFGAP1 [PMID 1708307, 8125934, 8316840, 8903320, 9115251, 9388229 and 14 more]; BRK1, CYFIP2, NCKAP1, WASF2 [PMID 1374684, 1381348, 1652056, 2466336, 2833705, 7543144 and 159 more]; BTK [PMID 1374684, 1381348, 1652056, 2466336, 2833705, 7543144 and 159 more]; CALM1 [PMID 1708307, 8125934, 8316840, 8903320, 9115251, 9398617 and 19 more]; CALM2, CALM3 [PMID 1708307, 8125934, 8316840, 8903320, 9115251, 9398617 and 16 more]; CHN2 [PMID 1708307, 8125934, 8316840, 8903320, 9115251, 9398617 and 14 more]; CYTH1 [PMID 1652056, 7982920, 8052307, 9029085, 9072969, 9307042 and 25 more]; CYTH2 [PMID 1652056, 7982920, 8052307, 9029085, 9072969, 9307042 and 27 more]; CYTH3 [PMID 1652056, 7982920, 8052307, 9029085, 9072969, 9307042 and 28 more]; DOK1 [PMID 1652056, 7982920, 8052307, 9029085, 9307042, 9593664 and 26 more]; EPS8 [PMID 1652056, 7982920, 8052307, 9029085, 9307042, 9593664 and 29 more]; GAB1 [PMID 1374684, 1381348, 1652056, 2466336, 2833705, 7543144 and 147 more]; GSN [PMID 1652056, 7982920, 8052307, 8744948, 9029085, 9307042 and 24 more]; HRAS [PMID 1371879, 1377053, 1379346, 1549362, 1569084, 1652056 and 212 more]; ITK [PMID 1374684, 1381348, 1652056, 2466336, 2833705, 7543144 and 147 more]; KRAS [PMID 1371879, 1377053, 1569084, 1708307, 1721591, 1898771 and 128 more]; MTOR [PMID 1652056, 7982920, 8052307, 9029085, 9307042, 9593664 and 27 more]; NFATC2 [PMID 1708307, 8125934, 8316840, 8903320, 9115251, 9398617 and 14 more]; NRAS [PMID 1371879, 1377053, 1379346, 1569084, 1708307, 1721591 and 136 more]; PDPK1 [PMID 1374684, 1381348, 1652056, 2466336, 2833705, 7543144 and 146 more]; PIK3CA [PMID 1652056, 7637810, 7982920, 8052307, 8086421, 8090789 and 32 more].
PDGFB changes the state of PRKCA [PMID 1708307, 8125934, 8316840, 8319594, 8486706, 8903320 and 22 more]; PRKCB, PRKCG [PMID 1708307, 8125934, 8316840, 8319594, 8903320, 9115251 and 16 more]; PRKCD [PMID 1708307, 7935392, 8125934, 8316840, 8319594, 8903320 and 20 more]; PRKCE [PMID 1708307, 7737351, 8125934, 8316840, 8319594, 8486706 and 20 more]; PRKCH [PMID 1708307, 8125934, 8316840, 8319594, 8903320, 9115251 and 14 more]; PRKCQ [PMID 1708307, 3919143, 8125934, 8316840, 8319594, 8903320 and 20 more]; PRRT2 [PMID 1708307, 8125934, 8316840, 8903320, 9115251, 9398617 and 15 more]; RAC1 [PMID 1374684, 1381348, 1652056, 2466336, 2833705, 7543144 and 254 more]; RASGRP1 [PMID 1708307, 8125934, 8316840, 8903320, 9115251, 9398617 and 15 more]; RASGRP2 [PMID 1708307, 8125934, 8316840, 8903320, 9115251, 9398617 and 15 more]; RRAS [PMID 1708307, 8125934, 8316840, 8903320, 9115251, 9228027 and 22 more]; SGK1 [PMID 1652056, 7982920, 8052307, 9029085, 9307042, 9593664 and 25 more]; SOS1 [PMID 1374684, 1381348, 1652056, 2466336, 2833705, 7543144 and 167 more]; TRPC3 [PMID 1708307, 8125934, 8316840, 8903320, 9115251, 9398617 and 14 more]; VAV2 [PMID 1374684, 1381348, 1652056, 2466336, 2833705, 7543144 and 155 more].
PDGFRB changes the state of ABI1 [PMID 1374684, 1381348, 1652056, 2466336, 2833705, 7543144 and 163 more]; ABI2, WASF1 [PMID 1374684, 1381348, 1652056, 2466336, 2833705, 7543144 and 151 more]; ADAP1 [PMID 1652056, 7982920, 8052307, 9029085, 9307042, 9593664 and 24 more]; AKT1 [PMID 1374684, 1381348, 1652056, 2466336, 2833705, 7543144 and 188 more]; AKT2 [PMID 1374684, 1381348, 1652056, 2466336, 2833705, 7543144 and 152 more]; AKT3 [PMID 1374684, 1381348, 1652056, 2466336, 2833705, 7543144 and 147 more]; APC, ARHGEF4 [PMID 1652056, 7982920, 8052307, 9029085, 9307042, 9593664 and 24 more]; ARAP3 [PMID 1652056, 7982920, 8052307, 9029085, 9307042, 9593664 and 24 more]; ARF6 [PMID 1652056, 7982920, 8052307, 9029085, 9307042, 9593664 and 27 more]; ARFGAP1 [PMID 1708307, 8125934, 8316840, 8903320, 9115251, 9388229 and 14 more]; BRK1, CYFIP2, NCKAP1, WASF2 [PMID 1374684, 1381348, 1652056, 2466336, 2833705, 7543144 and 159 more]; BTK [PMID 1374684, 1381348, 1652056, 2466336, 2833705, 7543144 and 159 more]; CALM1, CALM2, CALM3 [PMID 1708307, 8125934, 8316840, 8903320, 9115251, 9398617 and 16 more]; CHN2 [PMID 1708307, 8125934, 8316840, 8903320, 9115251, 9398617 and 14 more]; CYTH1 [PMID 1652056, 7982920, 8052307, 9029085, 9072969, 9307042 and 25 more]; CYTH2 [PMID 1652056, 7982920, 8052307, 9029085, 9072969, 9307042 and 27 more]; CYTH3 [PMID 1652056, 7982920, 8052307, 9029085, 9072969, 9307042 and 28 more]; DOK1 [PMID 1652056, 7982920, 8052307, 9029085, 9307042, 9593664 and 26 more]; EPS8 [PMID 1652056, 7982920, 8052307, 9029085, 9307042, 9593664 and 29 more]; GAB1 [PMID 1374684, 1381348, 1652056, 2466336, 2833705, 7543144 and 147 more]; GSN [PMID 1652056, 7982920, 8052307, 8744948, 9029085, 9307042 and 24 more]; HRAS [PMID 1371879, 1377053, 1379346, 1549362, 1569084, 1652056 and 214 more]; ITK [PMID 1374684, 1381348, 1652056, 2466336, 2833705, 7543144 and 147 more]; KRAS [PMID 1371879, 1377053, 1569084, 1708307, 1721591, 1898771 and 128 more]; MTOR [PMID 1652056, 7982920, 8052307, 9029085, 9307042, 9593664 and 27 more]; NFATC2 [PMID 1708307, 8125934, 8316840, 8903320, 9115251, 9398617 and 14 more]; NRAS [PMID 1371879, 1377053, 1379346, 1569084, 1708307, 1721591 and 136 more]; PDPK1 [PMID 1374684, 1381348, 1652056, 2466336, 2833705, 7543144 and 146 more]; PIK3CA [PMID 1652056, 7637810, 7982920, 8052307, 8086421, 8090789 and 32 more]; PRKCA [PMID 1708307, 8125934, 8316840, 8319594, 8486706, 8903320 and 22 more].
PDGFRB changes the state of PRKCB, PRKCG [PMID 1708307, 8125934, 8316840, 8319594, 8903320, 9115251 and 16 more]; PRKCD [PMID 1708307, 7935392, 8125934, 8316840, 8319594, 8903320 and 20 more]; PRKCE [PMID 1708307, 7737351, 8125934, 8316840, 8319594, 8486706 and 20 more]; PRKCH [PMID 1708307, 8125934, 8316840, 8319594, 8903320, 9115251 and 14 more]; PRKCQ [PMID 1708307, 3919143, 8125934, 8316840, 8319594, 8903320 and 20 more]; PRRT2 [PMID 1708307, 8125934, 8316840, 8903320, 9115251, 9398617 and 15 more]; RAC1 [PMID 1374684, 1381348, 1652056, 2466336, 2833705, 7543144 and 254 more]; RASGRP1 [PMID 1708307, 8125934, 8316840, 8903320, 9115251, 9398617 and 15 more]; RASGRP2 [PMID 1708307, 8125934, 8316840, 8903320, 9115251, 9398617 and 15 more]; RRAS [PMID 1708307, 8125934, 8316840, 8903320, 9115251, 9228027 and 22 more]; SGK1 [PMID 1652056, 7982920, 8052307, 9029085, 9307042, 9593664 and 25 more]; SOS1 [PMID 1374684, 1381348, 1652056, 2466336, 2833705, 7543144 and 167 more]; TRPC3 [PMID 1708307, 8125934, 8316840, 8903320, 9115251, 9398617 and 14 more]; VAV2 [PMID 1374684, 1381348, 1652056, 2466336, 2833705, 7543144 and 155 more].
PDPK1 changes the state of AKT1 [PMID 7637810, 8524413, 8617294, 8978681, 9065430, 9094314 and 1405 more].
PIK3CA changes the state of ABI1 [PMID 1374684, 1381348, 1652056, 2466336, 2833705, 7543144 and 164 more]; ABI2, WASF1 [PMID 1374684, 1381348, 1652056, 2466336, 2833705, 7543144 and 152 more]; ADAP1 [PMID 1652056, 7982920, 8052307, 8744948, 9029085, 9307042 and 26 more]; AKT1 [PMID 1374684, 1381348, 1652056, 2466336, 2833705, 7543144 and 701 more]; AKT2 [PMID 1374684, 1381348, 1652056, 2466336, 2833705, 7543144 and 152 more]; AKT3 [PMID 1374684, 1381348, 1652056, 2466336, 2833705, 7543144 and 145 more]; APC, ARHGEF4 [PMID 1652056, 7982920, 8052307, 8744948, 9029085, 9307042 and 26 more]; ARAP3 [PMID 1652056, 7982920, 8052307, 8744948, 9029085, 9307042 and 26 more]; ARF6 [PMID 1652056, 7982920, 8052307, 8744948, 9029085, 9307042 and 40 more]; BRK1, CYFIP2, NCKAP1, WASF2 [PMID 1374684, 1381348, 1652056, 2466336, 2833705, 7543144 and 160 more]; BTK [PMID 1374684, 1381348, 1652056, 2466336, 2833705, 7543144 and 164 more]; CYTH1 [PMID 1652056, 7982920, 8052307, 8744948, 9029085, 9072969 and 27 more]; CYTH2 [PMID 1652056, 7982920, 8052307, 8744948, 9029085, 9072969 and 29 more]; CYTH3 [PMID 1652056, 7982920, 8052307, 8744948, 9029085, 9072969 and 30 more]; DOK1 [PMID 1652056, 7982920, 8052307, 8744948, 9029085, 9307042 and 27 more]; EPS8 [PMID 1652056, 7982920, 8052307, 8744948, 9029085, 9307042 and 31 more]; GAB1 [PMID 1374684, 1381348, 1652056, 2466336, 2833705, 7543144 and 148 more]; GSN [PMID 1652056, 7982920, 8052307, 8744948, 9029085, 9307042 and 25 more]; HRAS [PMID 1549362, 1652056, 2116237, 2121370, 2833817, 7637787 and 57 more]; ITK [PMID 1374684, 1381348, 1652056, 2466336, 2833705, 7543144 and 148 more]; MTOR [PMID 1652056, 7982920, 8052307, 8744948, 9029085, 9307042 and 29 more]; PDPK1 [PMID 1374684, 1381348, 1652056, 2466336, 2833705, 7543144 and 148 more]; RAC1 [PMID 1374684, 1381348, 1652056, 2466336, 2833705, 7543144 and 277 more]; RHOA [PMID 1374684, 1381348, 2466336, 2833705, 7543144, 7624799 and 135 more]; SGK1 [PMID 1652056, 7982920, 8052307, 8744948, 9029085, 9307042 and 27 more]; SOS1 [PMID 1374684, 1381348, 1652056, 2466336, 2833705, 7543144 and 168 more]; VAV2 [PMID 1374684, 1381348, 1652056, 2466336, 2833705, 7543144 and 157 more].
PIK3R1 changes the state of ABI1 [PMID 1372019, 1374684, 1381348, 1652056, 2466336, 2833705 and 169 more]; ABI2, WASF1 [PMID 1372019, 1374684, 1381348, 1652056, 2466336, 2833705 and 157 more]; ADAP1 [PMID 1652056, 7982920, 8052307, 8744948, 9029085, 9307042 and 26 more]; AKT1 [PMID 1372019, 1374684, 1381348, 1652056, 2466336, 2833705 and 1447 more]; AKT2 [PMID 1372019, 1374684, 1381348, 1652056, 2466336, 2833705 and 157 more]; AKT3 [PMID 1372019, 1374684, 1381348, 1652056, 2466336, 2833705 and 150 more]; APC, ARHGEF4 [PMID 1652056, 7982920, 8052307, 8744948, 9029085, 9307042 and 26 more]; ARAP3 [PMID 1652056, 7982920, 8052307, 8744948, 9029085, 9307042 and 26 more]; ARF6 [PMID 1652056, 7982920, 8052307, 8744948, 9029085, 9307042 and 40 more]; BRK1, CYFIP2, NCKAP1, WASF2 [PMID 1372019, 1374684, 1381348, 1652056, 2466336, 2833705 and 165 more]; BTK [PMID 1372019, 1374684, 1381348, 1652056, 2466336, 2833705 and 169 more]; CYTH1 [PMID 1652056, 7982920, 8052307, 8744948, 9029085, 9072969 and 27 more]; CYTH2 [PMID 1652056, 7982920, 8052307, 8744948, 9029085, 9072969 and 29 more]; CYTH3 [PMID 1652056, 7982920, 8052307, 8744948, 9029085, 9072969 and 30 more]; DOK1 [PMID 1652056, 7982920, 8052307, 8744948, 9029085, 9307042 and 27 more]; EPS8 [PMID 1652056, 7982920, 8052307, 8744948, 9029085, 9307042 and 31 more]; GAB1 [PMID 1372019, 1374684, 1381348, 1652056, 2466336, 2833705 and 153 more]; GSN, PIK3CA [PMID 1652056, 7982920, 8052307, 8744948, 9029085, 9307042 and 25 more]; HRAS [PMID 1549362, 1652056, 2116237, 2121370, 2833817, 7637787 and 57 more]; ITK [PMID 1372019, 1374684, 1381348, 1652056, 2466336, 2833705 and 153 more]; MTOR [PMID 1652056, 7982920, 8052307, 8744948, 9029085, 9307042 and 29 more]; PDPK1 [PMID 1372019, 1374684, 1381348, 1652056, 2466336, 2833705 and 153 more]; RAC1 [PMID 1372019, 1374684, 1381348, 1652056, 2466336, 2833705 and 351 more]; RHOA [PMID 1372019, 1374684, 1381348, 2466336, 2833705, 7479768 and 208 more]; SGK1 [PMID 1652056, 7982920, 8052307, 8744948, 9029085, 9307042 and 27 more]; SOS1 [PMID 1372019, 1374684, 1381348, 1652056, 2466336, 2833705 and 173 more]; VAV2 [PMID 1372019, 1374684, 1381348, 1652056, 2466336, 2833705 and 162 more].